Text mining of the figure suggests these Homo sapiens genes: ANGPT2, VPS51, ANGPT1, TM7SF2, TEK, VV

Caption: Mechanism of Ang-1/Tie signaling pathway maintaining the vasa vasorum maturation.
Paper: Effect and Mechanism of Si-Miao-Yong-An on Vasa Vasorum Remodeling in ApoE−/− Mice with Atherosclerosis Vulnerable Plague. Meng Li, et al. Front Pharmacol. 2021;12:634611. PMC8080061, F10
Pathway figure: Effect and Mechanism of Si-Miao-Yong-An on Vasa Vasorum Remodeling in ApoE−/− Mice with Atherosclerosis Vulnerable Plague
